Organism: Mus musculus

Ligands in cell-cell communication lists:
- A0A0R4J1N3: listed by OmniPath ligrecextra; PMID 32196115
- Bgn (Biglycan): listed by OmniPath ligrecextra; PMID 16025156, 23350913, 24480070
- E0CZC0: listed by OmniPath ligrecextra; PMID 19122641, 26711349
- Ear1 (Eosinophil cationic protein 1): listed by OmniPath ligrecextra; stimulation; PMID 18195069
- Ear2 (Eosinophil cationic protein 2): listed by OmniPath ligrecextra; stimulation; PMID 18195069
- Hras (GTPase HRas): listed by OmniPath ligrecextra; PMID 15007072, 15496409
- Hsp90b1 (Endoplasmin): listed by OmniPath ligrecextra; PMID 11584270, 11912201, 16189514
- Q8K196: listed by OmniPath ligrecextra; stimulation; PMID 18195069
- Q923L6: listed by OmniPath ligrecextra; stimulation; PMID 18195069
- Q923L7: listed by OmniPath ligrecextra; stimulation; PMID 18195069
- Q9CQI1: listed by OmniPath ligrecextra; PMID 11724772
- Rnase2b (Ribonuclease 2B): listed by OmniPath ligrecextra; stimulation; PMID 18195069
- Sbp (Prostatic spermine-binding protein): listed by OmniPath ligrecextra; PMID 20802527

Receptor: G3X8Y8